Compound: [Oxidized NADPH---hemoprotein reductase] (part 3 of 3)
KEGG compound C03161

[Reactions]
* ent-Sandaracopimaradien-3beta-ol + [Reduced NADPH---hemoprotein reductase] + Oxygen <=> Oryzalexin E + [Oxidized NADPH---hemoprotein reductase] + H2O (R11657, EC 1.14.14.122, 1.14.13.192)
* ent-Sandaracopimaradien-3beta-ol + [Reduced NADPH---hemoprotein reductase] + Oxygen <=> Oryzalexin D + [Oxidized NADPH---hemoprotein reductase] + H2O (R11658, EC 1.14.14.123, 1.14.13.193)
* (S)-cis-N-Methylcanadine + [Reduced NADPH---hemoprotein reductase] + Oxygen <=> (S)-1-Hydroxy-cis-N-methylcanadine + [Oxidized NADPH---hemoprotein reductase] + H2O (R11687, EC 1.14.14.166)
* (S)-1-Hydroxy-cis-N-methylcanadine + [Reduced NADPH---hemoprotein reductase] + Oxygen <=> (13S,14R)-1,13-Dihydroxy-cis-N-methylcanadine + [Oxidized NADPH---hemoprotein reductase] + H2O (R11688, EC 1.14.14.163)
* (13S,14R)-13-O-Acetyl-1-hydroxy-cis-N-methylcanadine + [Reduced NADPH---hemoprotein reductase] + Oxygen <=> (13S,14R)-13-O-Acetyl-1,8-dihydroxy-cis-N-methylcanadine + [Oxidized NADPH---hemoprotein reductase] + H2O (R11690, EC 1.14.14.167)
* (E)-Phenylacetaldoxime + [Reduced NADPH---hemoprotein reductase] + Oxygen <=> Mandelonitrile + [Oxidized NADPH---hemoprotein reductase] + 2 H2O (R11732, EC 1.14.14.44)
* Phenylacetonitrile + [Reduced NADPH---hemoprotein reductase] + Oxygen <=> Mandelonitrile + [Oxidized NADPH---hemoprotein reductase] + H2O (R11733, EC 1.14.14.44, 1.14.14.77)
* Indole-3-acetaldehyde oxime + [Reduced NADPH---hemoprotein reductase] + Glutathione + Oxygen <=> S-[(E)-N-Hydroxy(indol-3-yl)acetimidoyl]-L-glutathione + [Oxidized NADPH---hemoprotein reductase] + 2 H2O (R11734, EC 1.14.14.45)
* Indole-3-acetaldehyde oxime + [Reduced NADPH---hemoprotein reductase] + Oxygen <=> Indole-3-acetaldoxime N-oxide + [Oxidized NADPH---hemoprotein reductase] + H2O (R11735, EC 1.14.14.45)
* (E)-Phenylacetaldoxime + [Reduced NADPH---hemoprotein reductase] + Glutathione + Oxygen <=> S-[(Z)-N-Hydroxy(phenyl)acetimidoyl]-L-glutathione + [Oxidized NADPH---hemoprotein reductase] + 2 H2O (R11737, EC 1.14.14.45)
* (E)-Phenylacetaldoxime + [Reduced NADPH---hemoprotein reductase] + Oxygen <=> 1-aci-Nitro-2-phenylethane + [Oxidized NADPH---hemoprotein reductase] + H2O (R11738, EC 1.14.14.45)
* Jasmonoyl-L-amino acid + [Reduced NADPH---hemoprotein reductase] + Oxygen <=> 12-Hydroxyjasmonoyl-L-amino acid + [Oxidized NADPH---hemoprotein reductase] + H2O (R11806, EC 1.14.14.48)
* 12-Hydroxyjasmonoyl-L-amino acid + 2 [Reduced NADPH---hemoprotein reductase] + 2 Oxygen <=> 12-Hydroxy-12-oxojasmonoyl-L-amino acid + 2 [Oxidized NADPH---hemoprotein reductase] + 3 H2O (R11807, EC 1.14.14.49)
* 12-Hydroxyjasmonoyl-L-amino acid + [Reduced NADPH---hemoprotein reductase] + Oxygen <=> 12-Oxojasmonoyl-L-amino acid + [Oxidized NADPH---hemoprotein reductase] + 2 H2O (R11808, EC 1.14.14.49)
* 12-Oxojasmonoyl-L-amino acid + [Reduced NADPH---hemoprotein reductase] + Oxygen <=> 12-Hydroxy-12-oxojasmonoyl-L-amino acid + [Oxidized NADPH---hemoprotein reductase] + H2O (R11809, EC 1.14.14.49)
* 16-Methoxytabersonine + [Reduced NADPH---hemoprotein reductase] + Oxygen <=> (3R)-3-Hydroxy-16-methoxy-1,2-didehydro-2,3-dihydrotabersonine + [Oxidized NADPH---hemoprotein reductase] + H2O (R11810, EC 1.14.14.50)
* Tabersonine + [Reduced NADPH---hemoprotein reductase] + Oxygen <=> (3R)-3-Hydroxy-1,2-didehydro-2,3-dihydrotabersonine + [Oxidized NADPH---hemoprotein reductase] + H2O (R11811, EC 1.14.14.50)
* 2-(L-Cystein-S-yl)-2-(1H-indol-3-yl)acetonitrile + 2 [Reduced NADPH---hemoprotein reductase] + 2 Oxygen <=> Camalexin + Hydrogen cyanide + CO2 + 2 [Oxidized NADPH---hemoprotein reductase] + 4 H2O (R11813, EC 1.14.19.52)
* 2-(L-Cystein-S-yl)-2-(1H-indol-3-yl)acetonitrile + [Reduced NADPH---hemoprotein reductase] + Oxygen <=> (R)-Dihydrocamalexate + Hydrogen cyanide + [Oxidized NADPH---hemoprotein reductase] + 2 H2O (R11814, EC 1.14.19.52)
* (R)-Dihydrocamalexate + [Reduced NADPH---hemoprotein reductase] + Oxygen <=> Camalexin + CO2 + [Oxidized NADPH---hemoprotein reductase] + 2 H2O (R11815, EC 1.14.19.52)
* Nerolidol + [Reduced NADPH---hemoprotein reductase] + Oxygen <=> (3E)-4,8-Dimethylnona-1,3,7-triene + But-3-en-2-one + [Oxidized NADPH---hemoprotein reductase] + 2 H2O (R11949, EC 1.14.14.59)
* Ferruginol + [Reduced NADPH---hemoprotein reductase] + Oxygen <=> 11-Hydroxyferruginol + [Oxidized NADPH---hemoprotein reductase] + H2O (R11951, EC 1.14.14.60)
* 11-Hydroxyferruginol + 3 [Reduced NADPH---hemoprotein reductase] + 3 Oxygen <=> Carnosic acid + 3 [Oxidized NADPH---hemoprotein reductase] + 4 H2O (R11973, EC 1.14.14.61)
* Ferruginol + [Reduced NADPH---hemoprotein reductase] + Oxygen <=> Salviol + [Oxidized NADPH---hemoprotein reductase] + H2O (R11974, EC 1.14.14.62)
* beta-Amyrin + [Reduced NADPH---hemoprotein reductase] + Oxygen <=> Maniladiol + [Oxidized NADPH---hemoprotein reductase] + H2O (R11975, EC 1.14.14.63)
* beta-Amyrin + [Reduced NADPH---hemoprotein reductase] + Oxygen <=> Daturadiol + [Oxidized NADPH---hemoprotein reductase] + H2O (R11976, EC 1.14.14.64)
* Ferruginol + 2 [Reduced NADPH---hemoprotein reductase] + 2 Oxygen <=> Sugiol + 2 [Oxidized NADPH---hemoprotein reductase] + 3 H2O (R11977, EC 1.14.14.65)
* ent-2alpha-Hydroxyisokaurene + Oxygen + [Reduced NADPH---hemoprotein reductase] <=> ent-2alpha,3alpha-Dihydroxyisokaurene + H2O + [Oxidized NADPH---hemoprotein reductase] (R11978, EC 1.14.14.76)
* 11-Hydroxysugiol + [Reduced NADPH---hemoprotein reductase] + Oxygen <=> 11,20-Dihydroxysugiol + [Oxidized NADPH---hemoprotein reductase] + H2O (R11979, EC 1.14.14.67)
* 9beta-Pimara-7,15-diene + [Reduced NADPH---hemoprotein reductase] + Oxygen <=> 9beta-Pimara-7,15-diene-3beta-ol + [Oxidized NADPH---hemoprotein reductase] + H2O (R11980, EC 1.14.14.68)
* ent-Cassa-12,15-diene + 3 [Reduced NADPH---hemoprotein reductase] + 3 Oxygen <=> ent-3beta-Hydroxycassa-12,15-dien-2-one + 3 [Oxidized NADPH---hemoprotein reductase] + 4 H2O (R11981, EC 1.14.14.69)
* ent-Cassa-12,15-diene + [Reduced NADPH---hemoprotein reductase] + Oxygen <=> ent-Cassa-12,15-dien-2beta-ol + [Oxidized NADPH---hemoprotein reductase] + H2O (R11982, EC 1.14.14.69)
* ent-Cassa-12,15-dien-2beta-ol + [Reduced NADPH---hemoprotein reductase] + Oxygen <=> ent-Cassa-12,15-dien-2-one + [Oxidized NADPH---hemoprotein reductase] + 2 H2O (R11983, EC 1.14.14.69)
* ent-Cassa-12,15-dien-2-one + [Reduced NADPH---hemoprotein reductase] + Oxygen <=> ent-3beta-Hydroxycassa-12,15-dien-2-one + [Oxidized NADPH---hemoprotein reductase] + H2O (R11984, EC 1.14.14.69)
* ent-Cassa-12,15-dien-2beta-ol + [Reduced NADPH---hemoprotein reductase] + Oxygen <=> ent-Cassa-12,15-diene-2beta,3beta-diol + [Oxidized NADPH---hemoprotein reductase] + H2O (R11985, EC 1.14.14.69)
* ent-Cassa-12,15-diene-2beta,3beta-diol + [Reduced NADPH---hemoprotein reductase] + Oxygen <=> ent-3beta-Hydroxycassa-12,15-dien-2-one + [Oxidized NADPH---hemoprotein reductase] + 2 H2O (R11986, EC 1.14.14.69)
* 11-Hydroxyferruginol + [Reduced NADPH---hemoprotein reductase] + Oxygen <=> 11,20-Dihydroxyferruginol + [Oxidized NADPH---hemoprotein reductase] + H2O (R11987, EC 1.14.14.67)
* Sugiol + [Reduced NADPH---hemoprotein reductase] + Oxygen <=> 11-Hydroxysugiol + [Oxidized NADPH---hemoprotein reductase] + H2O (R11988, EC 1.14.14.60)
* Ferruginol + 3 [Reduced NADPH---hemoprotein reductase] + 3 Oxygen <=> Pisiferic acid + 3 [Oxidized NADPH---hemoprotein reductase] + 4 H2O (R11989, EC 1.14.14.61)
* 11-Hydroxyferruginol + 2 [Reduced NADPH---hemoprotein reductase] + 2 Oxygen <=> 11-Hydroxysugiol + 2 [Oxidized NADPH---hemoprotein reductase] + 3 H2O (R11990, EC 1.14.14.65)
* Cucurbitadienol + 2 [Reduced NADPH---hemoprotein reductase] + 2 Oxygen <=> 11-Oxocucurbitadienol + 2 [Oxidized NADPH---hemoprotein reductase] + 3 H2O (R12007, EC 1.14.14.71)
* Cucurbitadienol + [Reduced NADPH---hemoprotein reductase] + Oxygen <=> 11-Hydroxycucurbitadienol + [Oxidized NADPH---hemoprotein reductase] + H2O (R12008, EC 1.14.14.71)
* 11-Hydroxycucurbitadienol + [Reduced NADPH---hemoprotein reductase] + Oxygen <=> 11-Oxocucurbitadienol + [Oxidized NADPH---hemoprotein reductase] + 2 H2O (R12009, EC 1.14.14.71)
* (-)-Drimenol + [Reduced NADPH---hemoprotein reductase] + Oxygen <=> Drimendiol + [Oxidized NADPH---hemoprotein reductase] + H2O (R12010, EC 1.14.14.72)
* ent-Isokaurene + 2 Oxygen + 2 [Reduced NADPH---hemoprotein reductase] <=> ent-2alpha,3alpha-Dihydroxyisokaurene + 2 [Oxidized NADPH---hemoprotein reductase] + 2 H2O (R12058, EC 1.14.14.76)
* Albendazole + [Reduced NADPH---hemoprotein reductase] + Oxygen <=> Albendazole S-oxide + [Oxidized NADPH---hemoprotein reductase] + H2O (R12068, EC 1.14.14.73)
* Fenbendazole + [Reduced NADPH---hemoprotein reductase] + Oxygen <=> Fenbendazole S-oxide + [Oxidized NADPH---hemoprotein reductase] + H2O (R12069, EC 1.14.14.73)
* Albendazole + [Reduced NADPH---hemoprotein reductase] + Oxygen <=> Hydroxyalbendazole + [Oxidized NADPH---hemoprotein reductase] + H2O (R12070, EC 1.14.14.74)
* Fenbendazole + [Reduced NADPH---hemoprotein reductase] + Oxygen <=> 4'-Hydroxyfenbendazole + [Oxidized NADPH---hemoprotein reductase] + H2O (R12071, EC 1.14.14.75)
* Long-chain fatty acid + [Reduced NADPH---hemoprotein reductase] + Oxygen <=> omega-Hydroxy-long-chain fatty acid + [Oxidized NADPH---hemoprotein reductase] + H2O (R12072, EC 1.14.14.80)
* 14alpha-Methylsteroid + 3 [Reduced NADPH---hemoprotein reductase] + 3 Oxygen <=> Delta14-Steroid + Formate + 3 [Oxidized NADPH---hemoprotein reductase] + 4 H2O (R12118, EC 1.14.14.154)
* 14alpha-Methylsteroid + [Reduced NADPH---hemoprotein reductase] + Oxygen <=> 14alpha-Hydroxymethylsteroid + [Oxidized NADPH---hemoprotein reductase] + H2O (R12119, EC 1.14.14.154)
* 14alpha-Hydroxymethylsteroid + [Reduced NADPH---hemoprotein reductase] + Oxygen <=> 14alpha-Formylsteroid + [Oxidized NADPH---hemoprotein reductase] + 2 H2O (R12120, EC 1.14.14.154)
* 14alpha-Formylsteroid + [Reduced NADPH---hemoprotein reductase] + Oxygen <=> Delta14-Steroid + Formate + [Oxidized NADPH---hemoprotein reductase] + H2O (R12121, EC 1.14.14.154)
* Abietinol + 2 [Reduced NADPH---hemoprotein reductase] + 2 Oxygen <=> Abietate + 2 [Oxidized NADPH---hemoprotein reductase] + 3 H2O (R12122, EC 1.14.14.145)
* Abietal + [Reduced NADPH---hemoprotein reductase] + Oxygen <=> Abietate + [Oxidized NADPH---hemoprotein reductase] + H2O (R12123, EC 1.14.14.145)
* (+)-Germacrene A + 3 [Reduced NADPH---hemoprotein reductase] + 3 Oxygen <=> Germacrene A acid + 3 [Oxidized NADPH---hemoprotein reductase] + 4 H2O (R12128, EC 1.14.14.95)
* Germacra-1(10),4,11(13)-trien-12-ol + [Reduced NADPH---hemoprotein reductase] + Oxygen <=> Germacra-1(10),4,11(13)-trien-12-al + [Oxidized NADPH---hemoprotein reductase] + 2 H2O (R12129, EC 1.14.14.95)
* Germacra-1(10),4,11(13)-trien-12-al + [Reduced NADPH---hemoprotein reductase] + Oxygen <=> Germacrene A acid + [Oxidized NADPH---hemoprotein reductase] + H2O (R12130, EC 1.14.14.95)
* Germacrene A acid + [Reduced NADPH---hemoprotein reductase] + Oxygen <=> 6alpha-Hydroxygermacra-1(10),4,11(13)-trien-12-oate + [Oxidized NADPH---hemoprotein reductase] + H2O (R12131, EC 1.14.14.150)
* (+)-Pinoresinol + [Reduced NADPH---hemoprotein reductase] + Oxygen <=> (+)-Piperitol + [Oxidized NADPH---hemoprotein reductase] + 2 H2O (R12153, EC 1.14.19.74)
* (+)-Piperitol + [Reduced NADPH---hemoprotein reductase] + Oxygen <=> Sesamin + [Oxidized NADPH---hemoprotein reductase] + 2 H2O (R12154, EC 1.14.19.74)
* Iridotrial + [Reduced NADPH---hemoprotein reductase] + Oxygen <=> 7-Deoxyloganetate + [Oxidized NADPH---hemoprotein reductase] + H2O (R12182, EC 1.14.14.161)
* 2 ATP + 2 Cob(II)alamin + [Reduced NADPH---hemoprotein reductase] <=> 2 Triphosphate + 2 Cobamide coenzyme + [Oxidized NADPH---hemoprotein reductase] (R12183, EC 2.5.1.17)
* 2 ATP + 2 Cob(II)yrinate a,c diamide + [Reduced NADPH---hemoprotein reductase] <=> 2 Triphosphate + 2 Adenosyl cobyrinate a,c diamide + [Oxidized NADPH---hemoprotein reductase] (R12184, EC 2.5.1.17)
* Flavanone + [Reduced NADPH---hemoprotein reductase] + Oxygen <=> 2-Hydroxyflavanone + [Oxidized NADPH---hemoprotein reductase] + H2O (R12218, EC 1.14.14.162)
* Fraxetin + [Reduced NADPH---hemoprotein reductase] + Oxygen <=> Sideretin + [Oxidized NADPH---hemoprotein reductase] + H2O (R12223, EC 1.14.14.164)
* Dolabradiene + Oxygen + [Reduced NADPH---hemoprotein reductase] <=> 15,16-Epoxydolabrene + H2O + [Oxidized NADPH---hemoprotein reductase] (R12224, EC 1.14.14.159)
* 15,16-Epoxydolabrene + Oxygen + [Reduced NADPH---hemoprotein reductase] <=> 3beta-Hydroxy-15,16-epoxydolabrene + H2O + [Oxidized NADPH---hemoprotein reductase] (R12225, EC 1.14.14.159)
* (S)-beta-Macrocarpene + 3 Oxygen + 3 [Reduced NADPH---hemoprotein reductase] <=> Zealexin A1 + 4 H2O + 3 [Oxidized NADPH---hemoprotein reductase] (R12226, EC 1.14.14.160)
* (S)-beta-Macrocarpene + Oxygen + [Reduced NADPH---hemoprotein reductase] <=> [(4S)-4-(5,5-Dimethylcyclohex-1-en-1-yl)-cyclohex-1-en-1-yl]methanol + H2O + [Oxidized NADPH---hemoprotein reductase] (R12227, EC 1.14.14.160)
* [(4S)-4-(5,5-Dimethylcyclohex-1-en-1-yl)-cyclohex-1-en-1-yl]methanol + Oxygen + [Reduced NADPH---hemoprotein reductase] <=> (4S)-4-(5,5-Dimethylcyclohex-1-en-1-yl)cyclohex-1-ene-1-carbaldehyde + 2 H2O + [Oxidized NADPH---hemoprotein reductase] (R12228, EC 1.14.14.160)
* (4S)-4-(5,5-Dimethylcyclohex-1-en-1-yl)cyclohex-1-ene-1-carbaldehyde + Oxygen + [Reduced NADPH---hemoprotein reductase] <=> Zealexin A1 + H2O + [Oxidized NADPH---hemoprotein reductase] (R12229, EC 1.14.14.160)
* cis-trans-Nepetalactol + 3 [Reduced NADPH---hemoprotein reductase] + 3 Oxygen <=> 7-Deoxyloganetate + 3 [Oxidized NADPH---hemoprotein reductase] + 4 H2O (R12230, EC 1.14.14.161)
* cis-trans-Nepetalactol + [Reduced NADPH---hemoprotein reductase] + Oxygen <=> 7-Deoxyloganetic alcohol + [Oxidized NADPH---hemoprotein reductase] + H2O (R12231, EC 1.14.14.161)
* Indole-3-carbonyl nitrile + [Reduced NADPH---hemoprotein reductase] + Oxygen <=> 4-Hydroxyindole-3-carbonyl nitrile + [Oxidized NADPH---hemoprotein reductase] + H2O (R12232, EC 1.14.14.165)
* 7-Deoxyloganetic alcohol + [Reduced NADPH---hemoprotein reductase] + Oxygen <=> Iridotrial + [Oxidized NADPH---hemoprotein reductase] + 2 H2O (R12253, EC 1.14.14.161)
* Germacrene A acid + [Reduced NADPH---hemoprotein reductase] + Oxygen <=> 8beta-Hydroxygermacrene A acid + [Oxidized NADPH---hemoprotein reductase] + H2O (R12266, EC 1.14.14.168)
* 8beta-Hydroxygermacrene A acid + [Reduced NADPH---hemoprotein reductase] + Oxygen <=> 6alpha,8beta-Dihydroxygermacra-1(10),4,11(13)-trien-12-oate + [Oxidized NADPH---hemoprotein reductase] + H2O (R12267, EC 1.14.14.169)
* 8beta-Hydroxygermacrene A acid + [Reduced NADPH---hemoprotein reductase] + Oxygen <=> Eupatolide + [Oxidized NADPH---hemoprotein reductase] + 2 H2O (R12270, EC 1.14.14.169)
* Germacrene A acid + [Reduced NADPH---hemoprotein reductase] + Oxygen <=> 8alpha-Hydroxygermacra-1(10),4,11(13)-trien-12-oate + [Oxidized NADPH---hemoprotein reductase] + H2O (R12273, EC 1.14.14.170)
* Germacrene A acid + [Reduced NADPH---hemoprotein reductase] + Oxygen <=> 8-epi-Inunolide + [Oxidized NADPH---hemoprotein reductase] + 2 H2O (R12275, EC 1.14.14.170)
* Flavanone + [Reduced NADPH---hemoprotein reductase] + Oxygen <=> Flavone + [Oxidized NADPH---hemoprotein reductase] + 2 H2O (R12276, EC 1.14.19.76)
* Liquiritigenin + [Reduced NADPH---hemoprotein reductase] + Oxygen <=> 7,4'-Dihydroxyflavone + [Oxidized NADPH---hemoprotein reductase] + 2 H2O (R12277, EC 1.14.19.76)
* Naringenin + [Reduced NADPH---hemoprotein reductase] + Oxygen <=> Apigenin + [Oxidized NADPH---hemoprotein reductase] + 2 H2O (R12278, EC 1.14.19.76)
* Eriodictyol + [Reduced NADPH---hemoprotein reductase] + Oxygen <=> Luteolin + [Oxidized NADPH---hemoprotein reductase] + 2 H2O (R12279, EC 1.14.19.76)
* Tetrahydroalstonine + [Reduced NADPH---hemoprotein reductase] + Oxygen <=> Alstonine + [Oxidized NADPH---hemoprotein reductase] + 2 H2O + 2 H+ (R12282, EC 1.14.14.-)
* o-Methoxyphenol + [Reduced NADPH---hemoprotein reductase] + Oxygen <=> Catechol + [Oxidized NADPH---hemoprotein reductase] + Formaldehyde + H2O (R12301, EC 1.14.14.-)
* beta-Amyrin + [Reduced NADPH---hemoprotein reductase] + Oxygen <=> 16alpha-Hydroxy-beta-amyrin + [Oxidized NADPH---hemoprotein reductase] + H2O (R12367, EC 1.14.14.171)
* Fumiquinazoline F + 3 [Reduced NADPH---hemoprotein reductase] + 2 Oxygen <=> Fumiquinazoline F-indoline-2',3'-diol + 3 [Oxidized NADPH---hemoprotein reductase] + 2 H2O (R12418, EC 1.14.14.-)
* Roquefortine C + 2 [Reduced NADPH---hemoprotein reductase] + 2 Oxygen <=> Glandicoline A + 2 [Oxidized NADPH---hemoprotein reductase] + 3 H2O (R12441, EC 1.14.14.-)
* Glandicoline A + [Reduced NADPH---hemoprotein reductase] + Oxygen <=> Glandicoline B + [Oxidized NADPH---hemoprotein reductase] + H2O (R12442, EC 1.14.14.-)
* Roquefortine C + [Reduced NADPH---hemoprotein reductase] + Oxygen <=> N1-Hydroxy-roquefortine C + [Oxidized NADPH---hemoprotein reductase] + H2O (R12444, EC 1.14.14.-)
* N1-Hydroxy-roquefortine C + [Reduced NADPH---hemoprotein reductase] + Oxygen <=> Roquefortine L + [Oxidized NADPH---hemoprotein reductase] + 2 H2O (R12445, EC 1.14.14.-)
* Roquefortine L + [Reduced NADPH---hemoprotein reductase] + Oxygen <=> Glandicoline B + [Oxidized NADPH---hemoprotein reductase] + H2O (R12446, EC 1.14.14.-)
* Roquefortine F + [Reduced NADPH---hemoprotein reductase] + Oxygen <=> Neoxaline + [Oxidized NADPH---hemoprotein reductase] + H2O (R12448, EC 1.14.14.-)
* Chenodeoxycholate + [Reduced NADPH---hemoprotein reductase] + Oxygen <=> Cholic acid + [Oxidized NADPH---hemoprotein reductase] + H2O (R12550, EC 1.14.14.139)
* Abieta-8,11,13-triene + [Reduced NADPH---hemoprotein reductase] + Oxygen <=> Ferruginol + [Oxidized NADPH---hemoprotein reductase] + H2O (R12652, EC 1.14.14.175)
* Tryptamine + [Reduced NADPH---hemoprotein reductase] + Oxygen <=> Serotonin + [Oxidized NADPH---hemoprotein reductase] + H2O (R12659, EC 1.14.14.186, 1.14.-.-)
* Ultra-long-chain fatty acid + [Reduced NADPH---hemoprotein reductase] + Oxygen <=> Ultra-long-chain omega-hydroxy fatty acid + [Oxidized NADPH---hemoprotein reductase] + H2O (R12714, EC 1.14.14.177)
* 11-Oxocucurbitadienol + [Reduced NADPH---hemoprotein reductase] + Oxygen <=> 11-Carbonyl-20beta-hydroxycucurbitadienol + [Oxidized NADPH---hemoprotein reductase] + H2O (R12831, EC 1.14.14.-)
* 11-Carbonyl-20beta-hydroxycucurbitadienol + [Reduced NADPH---hemoprotein reductase] + Oxygen <=> 11-Carbonyl-2beta,20beta-dihydroxycucurbitadienol + [Oxidized NADPH---hemoprotein reductase] + H2O (R12832, EC 1.14.14.-)
* Cucurbitadienol + [Reduced NADPH---hemoprotein reductase] + Oxygen <=> 19-Hydroxycucurbitadienol + [Oxidized NADPH---hemoprotein reductase] + H2O (R12833, EC 1.14.14.-)
* 19-Hydroxycucurbitadienol + [Reduced NADPH---hemoprotein reductase] + Oxygen <=> 19,25-Dihydroxycucurbitadienol + [Oxidized NADPH---hemoprotein reductase] + H2O (R12834, EC 1.14.14.-)
* Cholesterol + [Reduced NADPH---hemoprotein reductase] + Oxygen <=> 22-Hydroxycholesterol + [Oxidized NADPH---hemoprotein reductase] + H2O (R12846, EC 1.14.14.-)
* 22-Hydroxycholesterol + [Reduced NADPH---hemoprotein reductase] + Oxygen <=> 22,26-Dihydroxycholesterol + [Oxidized NADPH---hemoprotein reductase] + H2O (R12847, EC 1.14.14.-)
* Xanthotoxin + [Reduced NADPH---hemoprotein reductase] + Oxygen <=> 5-Hydroxyxanthotoxin + [Oxidized NADPH---hemoprotein reductase] + H2O (R12858, EC 1.14.14.165)
* 2 ATP + 2 Cob(II)alamin + [Reduced NADPH---hemoprotein reductase] <=> 2 Diphosphate + 2 Orthophosphate + 2 Cobamide coenzyme + [Oxidized NADPH---hemoprotein reductase] (R12945, EC 2.5.1.154)
* Littorine + [Reduced NADPH---hemoprotein reductase] + Oxygen <=> Hyoscyamine aldehyde + [Oxidized NADPH---hemoprotein reductase] + 2 H2O (R12954, EC 1.14.14.195)
* 6-Deoxoteasterone + [Reduced NADPH---hemoprotein reductase] + Oxygen <=> 3-Dehydro-6-deoxoteasterone + [Oxidized NADPH---hemoprotein reductase] + 2 H2O (R12965, EC 1.14.19.79)
* 2alpha-Hydroxytaxusin + [Reduced NADPH---hemoprotein reductase] + Oxygen <=> 2alpha,7beta-Dihydroxytaxusin + [Oxidized NADPH---hemoprotein reductase] + H2O (R13018, EC 1.14.14.182)
* Taxusin + [Reduced NADPH---hemoprotein reductase] + Oxygen <=> 2alpha-Hydroxytaxusin + [Oxidized NADPH---hemoprotein reductase] + H2O (R13019, EC 1.14.14.183)
* 7beta-Hydroxytaxusin + [Reduced NADPH---hemoprotein reductase] + Oxygen <=> 2alpha,7beta-Dihydroxytaxusin + [Oxidized NADPH---hemoprotein reductase] + H2O (R13020, EC 1.14.14.183)
* (+)-exo-beta-Bergamotene + 2 [Reduced NADPH---hemoprotein reductase] + 3 Oxygen <=> 5-Dehydro-6-demethoxyfumagillol + 2 [Oxidized NADPH---hemoprotein reductase] + 3 H2O (R13117, EC 1.14.14.184)
* (+)-exo-beta-Bergamotene + [Reduced NADPH---hemoprotein reductase] + Oxygen <=> (5R)-Hydroxy-(+)-exo-beta-bergamotene + [Oxidized NADPH---hemoprotein reductase] + H2O (R13118, EC 1.14.14.184)
* (3S)-3-[2-Methyl-3-(3-methylbut-2-en-1-yl)oxiran-2-yl]-4-methylidenecyclohexan-1-one + [Reduced NADPH---hemoprotein reductase] + Oxygen <=> 5-Dehydro-6-demethoxyfumagillol + [Oxidized NADPH---hemoprotein reductase] + H2O (R13120, EC 1.14.14.184)
* 5alpha-Pregnane-3,20-dione + [Reduced NADPH---hemoprotein reductase] + Oxygen <=> 5alpha-Pregnan-17alpha-ol-3,20-dione + [Oxidized NADPH---hemoprotein reductase] + H2O (R13212, EC 1.14.14.19)
* Allopregnanolone + [Reduced NADPH---hemoprotein reductase] + Oxygen <=> 5alpha-Pregnane-3alpha,17alpha-diol-20-one + [Oxidized NADPH---hemoprotein reductase] + H2O (R13213, EC 1.14.14.19)
* 5alpha-Pregnane-3alpha,17alpha-diol-20-one + [Reduced NADPH---hemoprotein reductase] + Oxygen <=> Androsterone + Acetate + [Oxidized NADPH---hemoprotein reductase] + H2O (R13218, EC 1.14.14.32)
* 5,20-Epoxytax-11-en-4alpha-ol + [Reduced NADPH---hemoprotein reductase] + Oxygen <=> 5,20-Epoxytax-11-ene-4alpha,9alpha-diol + [Oxidized NADPH---hemoprotein reductase] + H2O (R13290, EC 1.14.14.185)
* Norfluorocurarine + [Reduced NADPH---hemoprotein reductase] + Oxygen <=> 18-Hydroxynorfluorocurarine + [Oxidized NADPH---hemoprotein reductase] + H2O (R13332, EC 1.14.14.188)
* Strychnine + [Reduced NADPH---hemoprotein reductase] + Oxygen <=> 10-Hydroxystrychnine + [Oxidized NADPH---hemoprotein reductase] + H2O (R13338, EC 1.14.14.189)
* beta-Colubrine + [Reduced NADPH---hemoprotein reductase] + Oxygen <=> 11-Demethylbrucine + [Oxidized NADPH---hemoprotein reductase] + H2O (R13340, EC 1.14.14.190)
* (19E)-Geissoschizine + Oxygen + [Reduced NADPH---hemoprotein reductase] + H+ <=> 3,17-Didehydrostemmadenine + [Oxidized NADPH---hemoprotein reductase] + 2 H2O (R13342, EC 1.14.19.80)
* (19E)-Geissoschizine + [Reduced NADPH---hemoprotein reductase] + Oxygen <=> Rhazimal + [Oxidized NADPH---hemoprotein reductase] + 2 H2O (R13378, EC 1.14.14.187)
* (19E)-Geissoschizine + Oxygen + [Reduced NADPH---hemoprotein reductase] <=> Akuammicine + Formate + [Oxidized NADPH---hemoprotein reductase] + H2O (R13381, EC 1.14.19.80)
* 21-Deoxycortisol + [Reduced NADPH---hemoprotein reductase] + Oxygen <=> 11beta-Hydroxyandrost-4-ene-3,17-dione + Acetate + [Oxidized NADPH---hemoprotein reductase] + H2O (R13460, EC 1.14.14.32)
* Taxa-4(20),11(12)-dien-5alpha-yl acetate + [Reduced NADPH---hemoprotein reductase] + Oxygen <=> 5,20-Epoxytaxa-11-en-4alpha-yl acetate + [Oxidized NADPH---hemoprotein reductase] + H2O (R13493, EC 1.14.14.191)
* 10-Deacetyl-1-deoxybaccatin III + [Reduced NADPH---hemoprotein reductase] + Oxygen <=> 10-Deacetylbaccatin III + [Oxidized NADPH---hemoprotein reductase] + H2O (R13494, EC 1.14.14.192)
* (S)-4-(1-Methylpyrrolidin-2-yl)-3-oxobutanoate + [Reduced NADPH---hemoprotein reductase] + Oxygen <=> Ecgonone + [Oxidized NADPH---hemoprotein reductase] + 2 H2O (R13495, EC 1.14.14.194)
* Littorine + [Reduced NADPH---hemoprotein reductase] + Oxygen <=> 3-Hydroxylittorine + [Oxidized NADPH---hemoprotein reductase] + H2O (R13503, EC 1.14.14.195)
* 4-(1-Methyl-2-pyrrolidinyl)-3-oxobutanoate + [Reduced NADPH---hemoprotein reductase] + Oxygen <=> Ecgonone + [Oxidized NADPH---hemoprotein reductase] + 2 H2O (R13546, EC 1.14.14.194)
* 5,20-Epoxytaxa-11-en-4alpha-yl acetate + [Reduced NADPH---hemoprotein reductase] + Oxygen <=> 5,20-Epoxy-9alpha-hydroxytaxa-11-en-4alpha-yl acetate + [Oxidized NADPH---hemoprotein reductase] + H2O (R13550, EC 1.14.14.185)

[Comment]
* Generic compound in reaction hierarchy

[Cross-references]
* PubChem: 6046
